Ubiquinone biosynthesis in Komagataella phaffii (strain GS115 / ATCC 20864) (Yeast) (Pichia pastoris)

Class: Cofactor biosynthesis

Member: Ubiquinone biosynthesis protein COQ4, mitochondrial, gene COQ4 (PAS_chr3_0725), UniProt C4R5D8, EC 4.1.1.130
  a 4-hydroxy-3-methoxy-5-(all-trans-polyprenyl)benzoate + H(+) = a 2-methoxy-6-(all-trans-polyprenyl)phenol + CO2 [RHEA:81179]
  Cofactors: Zn(2+)
  Location: Mitochondrion inner membrane; Peripheral membrane protein; Matrix side
  Function: Lyase that catalyzes the C1-decarboxylation of 4-hydroxy-3-methoxy-5-(all-trans-polyprenyl)benzoic acid into 2-methoxy-6-(all-trans-polyprenyl)phenol during ubiquinone biosynthesis.
  Evidence for the pathway: by sequence model
